RPS26: pathway-derived functional interactions
Reactome functional interaction network. Organism: Homo sapiens.

- RPS26 acts on [catalysis, same complex, shared input] EEF1A1, EIF2S1, EIF2S2, EIF2S3.
- RPS26 acts on and is acted on by [catalysis, same complex, shared input] FAU, RPL10, RPL10A, RPL11, RPL12, RPL13, RPL13A, RPL14, RPL15, RPL17, RPL18, RPL18A, RPL19, RPL21, RPL22, RPL23, RPL23A, RPL24, RPL26, RPL27, RPL27A, RPL28, RPL29, RPL3, RPL30, RPL31, RPL32, RPL34, RPL35, RPL35A, RPL36, RPL36A, RPL37, RPL37A, RPL38, RPL39, RPL4, RPL41, RPL5, RPL6, RPL7, RPL7A, RPL8, RPL9, RPLP0, RPLP1, RPLP2, RPS10, RPS11, RPS12, RPS13, RPS14, RPS15, RPS15A, RPS16, RPS17, RPS18, RPS19, RPS2, RPS20, RPS21, RPS23, RPS24, RPS25, RPS27, RPS27A, RPS28, RPS29, RPS3, RPS3A, RPS4X, RPS4Y1, RPS5, RPS6, RPS7, RPS8, RPS9, RPSA, UBA52.
- RPS26 is acted on by [activation, same complex, shared input] CSNK1D, CSNK1E.
- RPS26 is acted on by [activation, shared input] EIF5.
- RPS26 is acted on by [activation] BUD23, DNAJC3, GRSF1.
- RPS26 is acted on by [catalysis, same complex, shared input] NOB1, SECISBP2.
- RPS26 is acted on by [catalysis] SEC11A, SEC11C, SPCS1, SPCS2, SPCS3.
- RPS26 is functionally linked, without direction, to [same complex, shared input] CASC3, DDOST, EEFSEC, EIF1AX, EIF3A, EIF3B, EIF3C, EIF3D, EIF3E, EIF3F, EIF3G, EIF3H, EIF3I, EIF3J, EIF3K, EIF3L, EIF3M, EIF4A1, EIF4A2, EIF4A3, EIF4B, EIF4E, EIF4G1, EIF4H, EIF5B, ETF1, GSPT1, GSPT2, IMPACT, MAGOH, MAGOHB, NCBP1, NCBP2, PABPC1, PPP2CA, PPP2R1A, PPP2R2A, RBM8A, RNPS1, RPN1, RPN2, SEC61B, SEC61G, SMG1, SMG5, SMG6, SMG7, SMG8, SMG9, SRP14, SRP19, SRP54, SRP68, SRP72, SRP9, SRPRA, SRPRB, SSR1, SSR2, SSR3, SSR4, TRAM1, UPF1, UPF2, UPF3A, UPF3B.
- RPS26 is functionally linked, without direction, to [same complex] BYSL, EIF2AK4, GCN1, LTV1, PNO1, RIOK1, RIOK2, RPP14, RPP21, RPP25, RPP30, RPP38, RPP40, TSR1.
- RPS26 is functionally linked, without direction, to [shared input] DCP1A, EEF2, PNRC2, RIOK3.